Inositol phosphate metabolism in Streptomyces albus J1074
Subsystem of Salb-GEM, a genome-scale metabolic model of Streptomyces albus J1074. It holds 2 reactions and 4 genes.
The model file names no subsystems; reactions are grouped by the subsystem or pathway that their identifiers have in BiGG, VMH, KEGG or MetaCyc, so a group may be only a fragment of its pathway.

1. myo-Inositol-1-phosphate synthase, EC 5.5.1.4
   D-Glucose 6-phosphate -> 1D-myo-Inositol 1-phosphate  (cytoplasm)
   Genes: XNR_0388 or XNR_2985
   Note: Included by getModelFromHomology

2. myo-inositol-3-phosphate monophosphatase;inositol monopohsphatase;inositol-1(or 4)-monophosphatase;myo-inositol 3-phosphate monophosphatase;inositol monophosphatase, EC 3.1.3.25
   H2O + 1L-myo-Inositol 1-phosphate -> myo-Inositol + Phosphate  (cytoplasm)
   Genes: XNR_0481 or XNR_1012
   Note: Included by getModelFromHomology

Genes: XNR_0388, XNR_2985, XNR_0481, XNR_1012